Pathway figure: Metabolic pathways involved in PHBHHx biosynthesis
Paper: Metabolic Engineering Strategies for Enhanced Polyhydroxyalkanoate (PHA) Production in Cupriavidus necator. Wim Hectors, et al. Polymers (Basel). 2025 Aug;17(15). PMC12349661, F4

Caption: Metabolic pathways involved in PHBHHx biosynthesis. Once fatty acids have been broken down into C6-carbon molecules, they can enter the 3HHx pathway. Black arrows indicate native enzymatic reactions, heterologously expressed enzymes are indicated with green arrows, and genes for which both heterologous and native variants have been used are depicted with blue arrows. Abbreviations: PHBHHx, poly(3-hydroxybutyrate-co-3-hydroxyhexanoate); (S/R)-3HHx-CoA, (S/R)-3-hydroxyhexanoyl-CoA; (S/R)-3HB-CoA, (S/R)-3-hydroxybutyryl-CoA
